MNXR178996: TRANS-RXNAVI-26732.ce.brachyexp.NYSTOSE_NYSTOSE

Reaction: H(+) [side 1] + ADP [side 1] + Nystose [side 1] + phosphate [side 1] = ATP [side 1] + Nystose [side 2] + H2O [side 1]
Mass and charge balanced. Transport between compartments.
Compounds:
- H(+) (MNXM1; mnx:PROTON), H, charge 1, SMILES [H+]
- ADP (MNXM40333; chebi:456216), C10H12N5O10P2, charge -3, SMILES NC1=NC=NC2=C1N=CN2[C@@H]1O[C@H](COP(=O)([O-])OP(=O)([O-])[O-])[C@@H](O)[C@H]1O
- Nystose (MNXM737726; chebi:193929), C24H42O21, charge 0, SMILES OC[C@H]1O[C@@](CO)(OC[C@@]2(OC[C@@]3(O[C@H]4O[C@H](CO)[C@@H](O)[C@H](O)[C@H]4O)O[C@H](CO)[C@@H](O)[C@@H]3O)O[C@H](CO)[C@@H](O)[C@@H]2O)[C@@H](O)[C@@H]1O
- phosphate (MNXM9; chebi:43474), HO4P, charge -2, SMILES [H]OP(=O)([O-])[O-]
- ATP (MNXM3; chebi:30616), C10H12N5O13P3, charge -4, SMILES NC1=NC=NC2=C1N=CN2[C@@H]1O[C@H](COP(=O)([O-])OP(=O)([O-])OP(=O)([O-])[O-])[C@@H](O)[C@H]1O
- H2O (WATER; mnx:WATER), H2O, charge 0, SMILES [H]O[H]

The same reaction in each source database:
- ModelSEED rxn29776 (TRANS-RXNAVI-26732.ce.brachyexp.NYSTOSE_NYSTOSE): H2O [inside] + ATP [inside] + Inulin [outside] = ADP [inside] + Phosphate [inside] + H+ [inside] + Inulin [inside]
